Organism: Homo sapiens

Complexes listed under this subunit:
- [this subunit] x2 [PDB; PDB:4a2y, PDB:1dyt, PDB:4oxf, PDB:4a2o, PDB:4owz, PDB:4x08, PDB:4oxb]

Subunit: RNASE3